Pathway: 7,8-dihydroneopterin triphosphate biosynthesis
Organism: Halalkalibacterium halodurans (strain ATCC BAA-125 / DSM 18197 / FERM 7344 / JCM 9153 / C-125) (Bacillus halodurans)

Class: Cofactor biosynthesis

Sub-pathway: 7,8-dihydroneopterin triphosphate from GTP
Step 1 of 1: GTP cyclohydrolase 1, gene folE (BH1646), UniProt Q9KCC7, EC 3.5.4.16
  GTP + H2O = 7,8-dihydroneopterin 3'-triphosphate + formate + H(+) [RHEA:17473]
  Evidence for the pathway: by sequence model
Step 1 of 1: GTP cyclohydrolase FolE2, gene folE2 (BH0998), UniProt Q9KE60, EC 3.5.4.16
  GTP + H2O = 7,8-dihydroneopterin 3'-triphosphate + formate + H(+) [RHEA:17473]
  Function: Converts GTP to 7,8-dihydroneopterin triphosphate.
  Evidence for the pathway: by sequence model
